Lipid IV(A) biosynthesis in Brucella suis biovar 1 (strain 1330)

Class: Glycolipid biosynthesis

Sub-pathway: lipid IV(A) from (3R)-3-hydroxytetradecanoyl-[acyl-carrier-protein] and UDP-N-acetyl-alpha-D-glucosamine
Step 1 of 6: Acyl-[acyl-carrier-protein]--UDP-N-acetylglucosamine O-acyltransferase, gene lpxA (BR1151), UniProt P65321, EC 2.3.1.129
  a (3R)-hydroxyacyl-[ACP] + UDP-N-acetyl-alpha-D-glucosamine = a UDP-3-O-[(3R)-3-hydroxyacyl]-N-acetyl-alpha-D-glucosamine + holo-[ACP] [RHEA:67812]
  Location: Cytoplasm
  Evidence for the pathway: by sequence model
Step 2 of 6: UDP-3-O-acyl-N-acetylglucosamine deacetylase, gene lpxC (BR1424), UniProt Q8FZP9, EC 3.5.1.108
  a UDP-3-O-[(3R)-3-hydroxyacyl]-N-acetyl-alpha-D-glucosamine + H2O = a UDP-3-O-[(3R)-3-hydroxyacyl]-alpha-D-glucosamine + acetate [RHEA:67816]
  Cofactors: Zn(2+)
  Function: Catalyzes the hydrolysis of UDP-3-O-myristoyl-N-acetylglucosamine to form UDP-3-O-myristoylglucosamine and acetate, the committed step in lipid A biosynthesis.
  Evidence for the pathway: by sequence model
Step 6 of 6: Tetraacyldisaccharide 4'-kinase, gene lpxK (BRA0216), UniProt P65326, EC 2.7.1.130
  a lipid A disaccharide + ATP = a lipid IVA + ADP + H(+) [RHEA:67840]
  Function: Transfers the gamma-phosphate of ATP to the 4'-position of a tetraacyldisaccharide 1-phosphate intermediate (termed DS-1-P) to form tetraacyldisaccharide 1,4'-bis-phosphate (lipid IVA).
  Evidence for the pathway: by sequence model
